Organism: Homo sapiens

Regulation collected from pathway and interaction resources:
SRC (Proto-oncogene tyrosine-protein kinase Src) acts on [this gene product] [PhosphoSite, SIGNOR, iPTMnet; PMID 26029999, 32201384, 19296573]
FYN (Tyrosine-protein kinase Fyn) acts on [this gene product] [PhosphoSite, iPTMnet; PMID 19296573]
PTPRK (Receptor-type tyrosine-protein phosphatase kappa) inhibits [this gene product] [SIGNOR; PMID 30947381]
Signalling regulators without a cited paper, each inhibits [this gene product]: AFF1 [Wang]
SOX2 (Transcription factor SOX-2) induces transcription of [this gene product] [ExTRI, NTNU.Curated; PMID 21947321, 22937156, 23326489]
DNMT1 (DNA (cytosine-5)-methyltransferase 1) induces transcription of [this gene product] [TRRUST, DoRothEA confidence D; PMID 20196115]
E2F4 (Transcription factor E2F4) regulates transcription of [this gene product] [HTRIdb; PMID 17531812]
FOXP3 (Forkhead box protein P3) regulates transcription of [this gene product] [HTRIdb; PMID 20554955]
HOXB4 (Homeobox protein Hox-B4) induces transcription of [this gene product] [TRRUST, DoRothEA confidence D; PMID 15735039]
MYC (Myc proto-oncogene protein) induces transcription of [this gene product] [ExTRI, TRRUST, DoRothEA confidence D; PMID 22945648]
SATB2 (DNA-binding protein SATB2) represses transcription of [this gene product] [Pavlidis2021; PMID 27784965]
SMAD4 (SMAD family member 4) induces transcription of [this gene product] [NTNU.Curated; PMID 24625091]
SP1 (Transcription factor Sp1) induces transcription of [this gene product] [ExTRI, TRRUST, DoRothEA confidence D; PMID 22945648]
SRY (Sex-determining region Y protein) induces transcription of [this gene product] [TRRUST, DoRothEA confidence D; PMID 21947321]
hsa-miR-142-3p targets the mRNA of [this gene product] [miRTarBase; PMID 23619912]
hsa-miR-200b* targets the mRNA of [this gene product] [miRTarBase; PMID 28362995]
Phosphorylation at Tyr828 by SRC [PhosphoSite, SIGNOR; PMID 19296573]; FYN [PhosphoSite]
Phosphorylation at Tyr852 by SRC [PhosphoSite, SIGNOR; PMID 19296573]; FYN [PhosphoSite]
Binding partners, no direction known: PLEKHA5 [SPIKE; PMID 20936779]

Intercellular roles and location: cell surface, ecm, extracellular, intracellular, plasma membrane, plasma membrane transmembrane, transmembrane

Target: PROM1
Identifier: O43490
Protein name: Prominin-1